MNXR150413: L-alanyl-tRNA:undecaprenyl-diphospho-N-acetylmuramoyl-(N-acetylglucosamine)-L-alanyl-gamma-D-glutamyl-L-lysyl-D-alanyl-D-alanine N6-alanyltransferase

Reaction: beta-D-GlcNAc-(1->4)-Mur2Ac(oyl-L-Ala-gamma-D-Glu-L-Lys-D-Ala-D-Ala)-di-trans,octa-cis-undecaprenyl diphosphate + L-Alanyl-tRNA = Undecaprenyl-diphospho-N-acetylmuramoyl-(N-acetylglucosamine)-L-alanyl-gamma-D-glutamyl-L-lysyl-(L-alanyl)-D-alanyl-D-alanine + a tRNAAla
Not balanced or not checked.
Compounds:
- beta-D-GlcNAc-(1->4)-Mur2Ac(oyl-L-Ala-gamma-D-Glu-L-Lys-D-Ala-D-Ala)-di-trans,octa-cis-undecaprenyl diphosphate (MNXM1368194; chebi:60033), C94H153N8O26P2, charge -3, SMILES CC(=O)N[C@H]1[C@H](O[C@H]2[C@H](O[C@H](C)C(=O)N[C@@H](C)C(=O)N[C@H](CCC(=O)N[C@@H](CCCC[NH3+])C(=O)N[C@H](C)C(=O)N[C@H](C)C(=O)[O-])C(=O)[O-])[C@@H](NC(C)=O)[C@@H](OP(=O)([O-])OP(=O)([O-])OC/C=C(/C)CC/C=C(/C)CC/C=C(/C)CC/C=C(/C)CC/C=C(/C)CC/C=C(/C)CC/C=C(/C)CC/C=C(/C)CC/C=C(\C)CC/C=C(\C)CCC=C(C)C)O[C@@H]2CO)O[C@H](CO)[C@@H](O)[C@@H]1O
- L-Alanyl-tRNA (MNXM741305; seedM:cpd11770)
- Undecaprenyl-diphospho-N-acetylmuramoyl-(N-acetylglucosamine)-L-alanyl-gamma-D-glutamyl-L-lysyl-(L-alanyl)-D-alanyl-D-alanine (MNXM1372242; seedM:cpd17675), C97H158N9O27P2, charge -3, SMILES CC(=O)N[C@H]1[C@H](O[C@H]2[C@H](O[C@H](C)C(=O)N[C@@H](C)C(=O)N[C@H](CCC(=O)N[C@@H](CCCCNC(=O)[C@H](C)[NH3+])C(=O)N[C@H](C)C(=O)N[C@H](C)C(=O)[O-])C(=O)[O-])[C@@H](NC(C)=O)[C@@H](OP(=O)([O-])OP(=O)([O-])OC/C=C(/C)CC/C=C(/C)CC/C=C(/C)CC/C=C(/C)CC/C=C(/C)CC/C=C(/C)CC/C=C(/C)CC/C=C(/C)CC/C=C(\C)CC/C=C(\C)CCC=C(C)C)O[C@@H]2CO)O[C@H](CO)[C@@H](O)[C@@H]1O
- a tRNAAla (MNXM89576; metacycM:ALA-tRNAs), C28H34N11O21P3*, charge -3, SMILES [*]OP(=O)([O-])OC[C@H]1O[C@@H](N2C=CC(N)=NC2=O)[C@H](O)[C@@H]1OP(=O)([O-])OC[C@H]1O[C@@H](N2C=CC(N)=NC2=O)[C@H](O)[C@@H]1OP(=O)([O-])OC[C@H]1O[C@@H](N2C=NC3=C(N)N=CN=C32)[C@H](O)[C@@H]1O
EC numbers: 2.3.2.10 (UDP-N-acetylmuramoylpentapeptide-lysine N(6)-alanyltransferase)

The same reaction in each source database:
- ModelSEED rxn13996 (L-alanyl-tRNA:undecaprenyl-diphospho-N-acetylmuramoyl-(N-acetylglucosamine)-L-alanyl-gamma-D-glutamyl-L-lysyl-D-alanyl-D-alanine N6-alanyltransferase; R08779): Undecaprenyl-diphospho-N-acetylmuramoyl-(N-acetylglucosamine)-L-alanyl-gamma-D-glutamyl-L-lysyl-D-alanyl-D-alanine + L-Alanyl-tRNA = H+ + tRNA(Ala) + Undecaprenyl-diphospho-N-acetylmuramoyl-(N-acetylglucosamine)-L-alanyl-gamma-D-glutamyl-L-lysyl-(L-alanyl)-D-alanyl-D-alanine
